(GlcA)1(GlcNAc)1(S)1 (cpd21663) in ModelSEED biochemistry

KEGG G09660

Formed in:
- H2O + (GlcA)2(GlcNAc)1(S)1 <=> Glucuronate + (GlcA)1(GlcNAc)1(S)1 (rxn39872)
Consumed in:
- H2O + (GlcA)1(GlcNAc)1(S)1 <=> Sulfate + (GlcA)1(GlcNAc)1 (rxn39873)